Relations of Homo sapiens ursodeoxycholic acid in Comparative Toxicogenomics Database, through Pathway Commons

ursodeoxycholic acid is produced from lithocholic acid.